Ortholog: neurofilament medium polypeptide (neurofilament 3)
KEGG ortholog K04573
Symbol: NEF3, NF-M

[Pathways]
* Amyotrophic lateral sclerosis (map05014)
* Pathways of neurodegeneration - multiple diseases (map05022)

[Functional classification]
* KEGG Orthology (KO) > Brite Hierarchies > Protein families: signaling and cellular processes > Cytoskeleton proteins
* Cytoskeleton proteins > Eukaryotic cytoskeleton proteins > Intermediate filaments > Intermediate filaments > Type IV

[Genes in model organisms]
* Homo sapiens (human): NEFM
* Mus musculus (house mouse): Nefm
* Rattus norvegicus (rat): Nefm
* Danio rerio (zebrafish): nefmb, nefma

[References]
* Myers MW et al. The human mid-size neurofilament subunit: a repeated protein sequence and the relationship of its gene to the intermediate filament gene family. EMBO J 6:1617-26 (1987) PMID:3608989
